gelsemine
Mus musculus, Comparative Toxicogenomics Database, MeSH C063230

Gelsemine results in increased expression of protein:
- Gpt, Il1b (PMID 34627953)

Interactions in context:
- Ketoconazole promotes the reaction [gelsemine results in increased expression of GPT protein] (PMID 34627953)
- Dexamethasone inhibits the reaction [gelsemine results in increased expression of IL1B protein] (PMID 34627953)
- Ketoconazole promotes the reaction [gelsemine results in increased expression of IL1B protein] (PMID 34627953)

Effects on cell and tissue processes:
- [Ketoconazole co-treated with gelsemine] results in increased leukocyte migration involved in inflammatory response, in Liver (PMID 34627953)
- [Ketoconazole co-treated with gelsemine] results in increased leukocyte migration involved in inflammatory response, in Brain (PMID 34627953)
- Dexamethasone inhibits the reaction [[gelsemine affects lipid catabolic process] which results in increased abundance of Malondialdehyde], in Brain (PMID 34627953)
- Dexamethasone inhibits the reaction [[gelsemine affects lipid catabolic process] which results in increased abundance of Malondialdehyde], in Liver (PMID 34627953)
- gelsemine affects lipid catabolic process, in Brain (PMID 34627953)
- gelsemine affects lipid catabolic process, in Liver (PMID 34627953)
- [gelsemine affects lipid catabolic process] which results in increased abundance of Malondialdehyde, in Brain (PMID 34627953)
- [gelsemine affects lipid catabolic process] which results in increased abundance of Malondialdehyde, in Liver (PMID 34627953)
- Ketoconazole promotes the reaction [[gelsemine affects lipid catabolic process] which results in increased abundance of Malondialdehyde], in Brain (PMID 34627953)
- Ketoconazole promotes the reaction [[gelsemine affects lipid catabolic process] which results in increased abundance of Malondialdehyde], in Liver (PMID 34627953)
